# Graminiliatrin
KEGG compound C09469

Properties:
- Formula: C22H26O9
- Exact mass: 434.1577
- Mol weight: 434.44

Classification:
- Phytochemical compounds > Terpenoids > Sesquiterpenoids (C15) > Guaianolide

Cross-references:
- CAS: 53142-34-0
- PubChem: 11660
- KNApSAcK: C00003295
- NIKKAJI: J2.770.046B
